Organism: Candida albicans SC5314
Source: YEASTRACT+
Targets: 13 genes: 0 with DNA binding evidence, 13 with expression evidence, 0 with both
Sign: positive means that the factor raises the gene's expression

RT-PCR - wt vs TF mutant (indirect evidence; PMID 28776040). Strain BWP17. Condition: Adenine limitation for 15 min in SC medium at 30.C. Genes positively regulated (13):
ADE1, ADE12, ADE13, ADE17, ADE2, ADE4, ADE5,7, ADE6, ADE8, C4_04720W_A, MIS11, NUP, SHM2

RT-PCR - wt vs TF mutant (indirect evidence; PMID 28776040). Strain BWP17. Condition: SCD medium at 30oC. Genes positively regulated (2):
MIS11, SHM2

RT-PCR - TF mutant vs TF complementation (indirect evidence; PMID 28776040). Strain BWP17. Condition: SCD medium at 30oC. Genes positively regulated (1):
MIS11

RT-PCR - TF mutant vs TF complementation (indirect evidence; PMID 28776040). Strain BWP17. Condition: Adenine limitation for 15 min in SC medium at 30.C. Genes positively regulated (1):
MIS11

Regulon: BAS1 regulon
Systematic name: C4_04730W_A
Product: Myb-related transcription factor BAS1
